NKP1 (SGD:S000002791)
Organism: Saccharomyces cerevisiae S288C
Type: Gene Ontology causal activity model

Annotated activities:
- NKP1 has no recorded molecular function [GO_REF:0000015]
- NKP1 has no recorded biological process [GO_REF:0000015]
Other statements:
- NKP1 (located in kinetochore) [PMID 12408861]